A human signalling or metabolic network element (an asterisk marks a variant)

Definition
((NPNT+FRAS1+FREM),FN1,VTN,TN,LAP) -> ITGA8+ITGB1 -> (Adaptor,FAK,Src)

Steps
1. ((NPNT+FRAS1+FREM),FN1,VTN,TN,LAP) ((NPNT+FRAS1+(FREM1, FREM2)), FN1, VTN, (TNC, TNN, TNR, TNXB), TGFB1) activates ITGA8+ITGB1.
2. ITGA8+ITGB1 activates (Adaptor,FAK,Src) ((((FLNA, FLNB), (TLN1, TLN2), (ACTN4, ACTN1), PXN, VCL, (FERMT1, FERMT2, FERMT3), (PARVA, PARVB, PARVG), (LIMS1, LIMS2)), PTK2, SRC)).

Genes
- NPNT; nephronectin (GeneID 255743)
- FRAS1; Fraser extracellular matrix complex subunit 1 (GeneID 80144)
- FREM1; FRAS1 related extracellular matrix 1 (GeneID 158326)
- FREM2; FRAS1 related extracellular matrix 2 (GeneID 341640)
- FN1; fibronectin 1 (GeneID 2335)
- VTN; vitronectin (GeneID 7448)
- TNC; tenascin C (GeneID 3371)
- TNN; tenascin N (GeneID 63923)
- TNR; tenascin R (GeneID 7143)
- TNXB; tenascin XB (GeneID 7148)
- TGFB1; transforming growth factor beta 1 (GeneID 7040)
- ITGA8; integrin subunit alpha 8 (GeneID 8516)
- ITGB1; integrin subunit beta 1 (GeneID 3688)
- FLNA; filamin A (GeneID 2316)
- FLNB; filamin B (GeneID 2317)
- TLN1; talin 1 (GeneID 7094)
- TLN2; talin 2 (GeneID 83660)
- ACTN4; actinin alpha 4 (GeneID 81)
- ACTN1; actinin alpha 1 (GeneID 87)
- PXN; paxillin (GeneID 5829)
- VCL; vinculin (GeneID 7414)
- FERMT1; FERM domain containing kindlin 1 (GeneID 55612)
- FERMT2; FERM domain containing kindlin 2 (GeneID 10979)
- FERMT3; FERM domain containing kindlin 3 (GeneID 83706)
- PARVA; parvin alpha (GeneID 55742)
- PARVB; parvin beta (GeneID 29780)
- PARVG; parvin gamma (GeneID 64098)
- LIMS1; LIM zinc finger domain containing 1 (GeneID 3987)
- LIMS2; LIM zinc finger domain containing 2 (GeneID 55679)
- PTK2; protein tyrosine kinase 2 (GeneID 5747)
- SRC; SRC proto-oncogene, non-receptor tyrosine kinase (GeneID 6714)

This network is Integrin alpha8beta1 signaling.
KEGG network element N01981, Homo sapiens
Type: Reference

Network maps
- Integrin signaling (nt06548)

Pathways
- Integrin signaling (hsa04518)

References
- Goodman SL and Picard M. Integrins as therapeutic targets. Trends Pharmacol Sci 33:405-12 (2012) doi:10.1016/j.tips.2012.04.002
- Takada Y et al. The integrins. Genome Biol 8:215 (2007) doi:10.1186/gb-2007-8-5-215
- Pang X et al. Targeting integrin pathways: mechanisms and advances in therapy. Signal Transduct Target Ther 8:1 (2023) doi:10.1038/s41392-022-01259-6
